MNXR204116: reaction in the MetaNetX namespace

Reaction: acetaminophen-glutathione-conjugate (MNXM1560552) [side 1] + H(+) (MNXM1) [side 2] + ADP (MNXM40333) [side 2] + phosphate (MNXM9) [side 2] = acetaminophen-glutathione-conjugate (MNXM1560552) [side 2] + ATP (MNXM3) [side 2] + H2O (WATER) [side 2]
Mass and charge balanced. Transport between compartments.
Compounds:
- acetaminophen-glutathione-conjugate (MNXM1560552; vmhM:acmpglut), C19H26N4O7S, charge 0, SMILES CC(=O)C(N)CCC(O)=NC(CSC1=C(O)C=CC(N=C(C)O)=C1)C(O)=NCC(=O)O
- H(+) (MNXM1; mnx:PROTON), H, charge 1, SMILES [H+]
- ADP (MNXM40333; chebi:456216), C10H12N5O10P2, charge -3, SMILES NC1=NC=NC2=C1N=CN2[C@@H]1O[C@H](COP(=O)([O-])OP(=O)([O-])[O-])[C@@H](O)[C@H]1O
- phosphate (MNXM9; chebi:43474), HO4P, charge -2, SMILES [H]OP(=O)([O-])[O-]
- ATP (MNXM3; chebi:30616), C10H12N5O13P3, charge -4, SMILES NC1=NC=NC2=C1N=CN2[C@@H]1O[C@H](COP(=O)([O-])OP(=O)([O-])OP(=O)([O-])[O-])[C@@H](O)[C@H]1O
- H2O (WATER; mnx:WATER), H2O, charge 0, SMILES [H]O[H]

The same reaction in each source database:
- VMH ACMPGLUTtep: Water [cytosol] + ATP [cytosol] + acetaminophen-glutathione-conjugate [cytosol] => h [cytosol] + ADP [cytosol] + hydrogenphosphate [cytosol] + acetaminophen-glutathione-conjugate [extracellular]
